Smallbone2013 - Yeast metabolic model with linlog rate law (BioModels BIOMD0000000471): Pentose and glucuronate interconversions
Organism: Saccharomyces cerevisiae S288C
2 reactions.
The model assigns no subsystems; reactions are grouped by the KEGG pathway of their KEGG reaction, so a group may be only a fragment of its pathway.

1. ribulose 5-phosphate 3-epimerase
   D-xylulose 5-phosphate <=> D-ribulose 5-phosphate  (cell)

2. UTP-glucose-1-phosphate uridylyltransferase
   D-glucose 1-phosphate + UTP <=> diphosphate + UDP-D-glucose  (cell)